Relations of Homo sapiens ENO3 in KEGG, through Pathway Commons
Pathway Commons derived these pairs by rule from the database's reactions. Any PMIDs belong to those reactions, and may not test the pair.

ENO3 catalyses a step that precedes the step catalysed by NANS [PMID 5939, 2462567, 3208766, 3529090, 4413246, 6626557 and 3 more].